Ganglioside GalNAc-GM1b(NeuGc)(d18:0)

SwissLipids class SLM:000758537.
Synonyms: N-acetyl-beta-D-galactosaminyl-(1->4)-[alpha-N-glycoloylneuraminosyl-(2->3)]-beta-D-galactosyl-(1->3)-N-acetyl-beta-D-galactosaminyl-(1->4)-beta-D-galactosyl-(1->4)-beta-D-glucosyl-(1<->1')-ceramide(d18:0)(1-)
Parent class: N-acetyl-beta-D-galactosaminyl-(1->4)-[alpha-N-glycoloylneuraminosyl-(2->3)]-beta-D-galactosyl-(1->3)-N-acetyl-beta-D-galactosaminyl-(1->4)-beta-D-galactosyl-(1->4)-beta-D-glucosyl-(11')-ceramide(1-)
Formula: C64H110N4O37R
SMILES: O[C@H]1[C@H]([C@H](O[C@H]([C@@H]1O)O[C@@H]2[C@H](O[C@@H](OC[C@@H]([C@@H](CCCCCCCCCCCCCCC)O)NC(=O)*)[C@@H]([C@H]2O)O)CO)CO)O[C@H]3[C@@H]([C@H]([C@@H](O)[C@H](O3)CO)O[C@@H]4O[C@@H]([C@@H]([C@@H]([C@H]4O)O[C@]5(O[C@]([C@@H]([C@H](C5)O)NC(CO)=O)([C@@H]([C@@H](CO)O)O)[H])C([O-])=O)O[C@H]6[C@@H]([C@H]([C@@H](O)[C@H](O6)CO)O)NC(C)=O)CO)NC(C)=O
ChEBI: CHEBI:141978
Lipid structures in the class: 85